MNXR172473: [acyl-carrier-protein] S-malonyltransferase

Reaction: Malonyl-[peptidyl-carrier protein] + CoA = [Peptidyl-carrier protein] + malonyl-CoA
Not balanced or not checked.
Compounds:
- Malonyl-[peptidyl-carrier protein] (MNXM1099935; sabiorkM:30500)
- CoA (MNXM727276; chebi:57287), C21H32N7O16P3S, charge -4, SMILES CC(C)(COP(=O)([O-])OP(=O)([O-])OC[C@H]1O[C@@H](N2C=NC3=C2N=CN=C3N)[C@H](O)[C@@H]1OP(=O)([O-])[O-])[C@@H](O)C(=O)NCCC(=O)NCCS
- [Peptidyl-carrier protein] (MNXM1099936; sabiorkM:30501)
- malonyl-CoA (MNXM1106093; chebi:57384), C24H33N7O19P3S, charge -5, SMILES CC(C)(COP(=O)([O-])OP(=O)([O-])OC[C@H]1O[C@@H](N2C=NC3=C2N=CN=C3N)[C@H](O)[C@@H]1OP(=O)([O-])[O-])[C@@H](O)C(=O)NCCC(=O)NCCSC(=O)CC(=O)[O-]
EC numbers: 2.3.1.39 ([acyl-carrier-protein] S-malonyltransferase)

The same reaction in each source database:
- SABIO-RK 14637: Malonyl-CoA + [Peptidyl-carrier protein] = Coenzyme A + Malonyl-[peptidyl-carrier protein]
